Procainamide
KEGG compound C07401

## Properties
  Formula: C13H21N3O
  Exact mass: 235.1685
  Mol weight: 235.33

## Comment
  Same as: D08421

## Cross-references
  CAS: 51-06-9
  PubChem: 9605
  ChEBI: 8428
  NIKKAJI: J4.110F
